Regulon: HrcA regulon
Species: Arthrobacter aurescens TC1
Database: RegPrecise 3
Biological process: Heat shock response
Effector: Heat shock
Regulator family: HrcA
Regulator locus tag: AAur_2235
Regulog: HrcA - Micrococcineae
Regulator type: Transcription factor
Regulation mode: repressor
Size: 4 genes in 3 operons
Method: comparative genomics reconstruction; positions are relative to the first gene's start codon

Regulated operons:
- groS-groL. Sites: CTGGCACTCACCTTGACCGAGTGCTAA at -167 (score 6.6); TTAGCACTCTCCCCCGGAGGGTGCTAA at -122 (score 6.7). Genes: groS (AAur_2875): Heat shock protein 60 family co-chaperone GroES; groL (AAur_2874): Heat shock protein 60 family chaperone GroEL.
- groL2. Sites: CTTGCACTCTCCCCGGTCGAGTGCTAA at -245 (score 6.6); TTAGCACTCCTATGGTTCGACTGCTAA at -210 (score 6). Genes: groL2 (AAur_1001): Heat shock protein 60 family chaperone GroEL.
- COG2331. Site: TTGGCACTCAGGCCCTGCGACTGCTAA at -87 (score 6.4). Genes: COG2331 (AAur_2854): Conserved hypothetical protein.
